Pathway figure: Quercetin potentiates UVB-induced c-Fos expression: Implications for its use as a chemopreventive agent
Paper: Quercetin potentiates UVB-induced c-Fos expression: Implications for its use as a chemopreventive agent. Erik R. Olson, et al. Cancer Prev Res (Phila). ;3(7):876-884. PMC2925138, F5

Caption: Quercetin induces c-fos gene expression through upstream activation of p38 and CREB and potentiates the response to UVB, leading to an increase in steady state c-fos mRNA levels. Co-treatment with Qu and ascorbic acid blocks p38 and CREB activation and reduces c-fos promoter activity (confirmed by the observation that CREB/CRE binding is reduced). c-fos mRNA levels are actually increased after treatment with Qu+AA as a result of increased c-fos mRNA stability, but the response to UVB is completely inhibited. PI3-K, also activated by UVB and upstream of mTOR, is known to be inhibited by Qu and with greater efficacy by Qu+AA. Simultaneous inhibition of mTOR signaling by Qu+AA prevents c- Fos protein synthesis even in the presence of increased mRNA levels. With Qu alone, inhibition of this pathway is less efficacious and more transient as a result of Qu degradation, leading to increased c-Fos protein driven by significantly increased levels of c-fos mRNA.
